# Norfenefrine (INN)
KEGG drug D08286

Properties:
* Formula: C8H11NO2
* Exact mass: 153.0790
* Mol weight: 153.18

Efficacy:
* Cardiotonic

Targets:
* ADRA1

Pathways of the targets:
* Neuroactive ligand-receptor interaction (hsa04080)

Class:
* Cardiovascular agent
* DG01703  Cardiotonic
* DG01702  Phenethylamine cardiotonic
* DG01456  Adrenergic receptor agonist
* DG01450  alpha-Adrenergic receptor agonist
* DG01448  alpha1-Adrenergic receptor agonist

Classification:
* Anatomical Therapeutic Chemical (ATC) classification > C CARDIOVASCULAR SYSTEM > C01 CARDIAC THERAPY > C01C CARDIAC STIMULANTS EXCL. CARDIAC GLYCOSIDES > C01CA Adrenergic and dopaminergic agents > C01CA05 Norfenefrine
* Drug groups > Cardiovascular agent > DG01703  Cardiotonic > DG01702  Phenethylamine cardiotonic > DG00214  Norfenefrine
* Drug groups > Cardiovascular agent > DG01456  Adrenergic receptor agonist > DG01450  alpha-Adrenergic receptor agonist > DG01448  alpha1-Adrenergic receptor agonist > DG00214  Norfenefrine
* Target-based classification of drugs > G Protein-coupled receptors > Rhodopsin family > Adrenaline > ADRA1

Comment:
* Phenethylamine derivative
* ATC code: C01CA05
* Chemical structure group: DG00214

Cross-references:
* CAS: 536-21-0
* PubChem: 96024973
* LigandBox: D08286
* J-GLOBAL: J6.350I
